Data on one enzyme class from the literature (BRENDA) (part 2 of 3)
Reaction: maltotetraosyl trehalose + H2O = maltotetraose + trehalose
Natural substrates and products in Sulfolobus acidocaldarius: maltooligosyl trehalose trehalohydrolase (MTHase) catalyzes the release of trehalose by splitting the alpha-1,4-glucosidic linkage adjacent to the alpha-1,1-glucosidic linkage of maltooligosyl trehalose [Su 2019]
Substrates and products in Sulfolobus acidocaldarius: glucosyl trehalose + H2O -> glucose + trehalose [Nakada 1996]; maltopentaosyltrehalose + H2O -> maltopentaose + alpha,alpha'-trehalose [Nakada 1996]; maltosyltrehalose + H2O -> maltose + alpha,alpha'-trehalose [Nakada 1996]; maltotetraosyltrehalose + H2O -> maltotetraose + alpha,alpha'-trehalose [Nakada 1996]; maltotriosyltrehalose + H2O -> maltotriose + alpha,alpha'-trehalose [Nakada 1996]; maltooligosyl trehalose trehalohydrolase (MTHase) catalyzes the release of trehalose by splitting the alpha-1,4-glucosidic linkage adjacent to the alpha-1,1-glucosidic linkage of maltooligosyl trehalose. The recombinant MTHase can catalyze the production of trehalose from starch at high yield when coupled with the maltooligosyl trehalose synthase from the same strain [Su 2019]
Inhibitors (-) in Sulfolobus acidocaldarius: Cu2+ [Nakada 1996]; Fe2+ (slight) [Nakada 1996]; Hg2+ [Nakada 1996]; Pb2+ (slight) [Nakada 1996]; Zn2+ (slight) [Nakada 1996]
KM in Sulfolobus acidocaldarius: 2.7 mM for maltotriosyl trehalose [Nakada 1996]; 3.7 mM for maltotetraosyl trehalose [Nakada 1996]; 4.9 mM for maltopentaosyl trehalose [Nakada 1996]; 16.7 mM for maltosyl trehalose [Nakada 1996]
Specific activity in Sulfolobus acidocaldarius: 730 µmol/min/mg [Nakada 1996]
Subunits in Sulfolobus acidocaldarius: x * 59000, SDS-PAGE [Nakada 1996]
Molecular weight in Sulfolobus acidocaldarius: 59000 Da (x * 59000, SDS-PAGE) [Nakada 1996]
pH optimum in Sulfolobus acidocaldarius: 5.5-6 [Nakada 1996]; 5.5-6 (recombinant enzyme) [Su 2019]
pH range in Sulfolobus acidocaldarius: 5-7 (pH 5: about 80% of maximal activity, pH 7: about 65% of maximal activity) [Nakada 1996]
Temperature optimum in Sulfolobus acidocaldarius: 75 °C [Nakada 1996]; 75 °C (recombinant enzyme) [Su 2019]
Temperature range in Sulfolobus acidocaldarius: 40-90 °C (40°C: about 45% of maximal activity, 90°C: about 65% of maximal activity) [Nakada 1996]
pH stability in Sulfolobus acidocaldarius: 5.5-6 (4°C, 24 h, stable) [Nakada 1996]
Thermal stability in Sulfolobus acidocaldarius: 85 °C (60 min, stable below) [Nakada 1996]
Cloning in Sulfolobus acidocaldarius: gene treZ, codon-optimized synthetic gene, recombinant expression of SUMO-fused enzyme in Escherichi coli strains BL21 (DE3) and Origami (DE3), subcloning in Escherichia coli strain JM109, host strain and induction strategy optimization for high-efficiency expression, method reaching a maximum of 204.6 U/ml for the soluble enzyme, detailed overview [Su 2019]
Application in Sulfolobus acidocaldarius: synthesis production of trehalose from starch [Mukai 1997a]; synthesis (conditions for the production of trehalose from starch by thermostable maltooligosyl trehalose synthase and maltooligosyl trehalose trehalohydrolase from Sulfolubus acidocaldarius DSM 639) [Mukai 1997b]
Organism in Sulfolobus acidocaldarius: ATCC 33909 [Mukai 1997a]
Substrates and products in Metallosphaera hakonensis: 4'-O-(1,4-alpha-D-glucosyl)n-alpha,alpha'-trehalose + H2O -> (1,4-alpha-D-glucosyl)n + alpha,alpha'-trehalose (yield of trehalose production is relatively low but may be increased in the presence of alpha-amylase) [Seo 2007]; maltotriosyltrehalose + H2O -> maltotriose + alpha,alpha'-trehalose [Seo 2007]; 4'-O-(1,4-alpha-D-glucosyl)n-alpha,alpha'-trehalose + H2O -> (1,4-alpha-D-glucosyl)n + alpha,alpha'-trehalose (hydrolysis to disaccharides after 24 h) [Seo 2008]; maltotriosyltrehalose + H2O -> maltotriose + alpha,alpha'-trehalose (sequential hydrolysis by the bifunctional fusion enzyme of maltooligosyltrehalose synthase (MhMTS) and malooligosyltrehalose trehalohydrolase (MhMTH), synthase converts alpha-1,4-glycosidic linkage into alpha-1,1 linkage to produce maltotriosyltrehalose, which is the substrate for the MTH to produce trehalose) [Seo 2008]
Activators (+) in Metallosphaera hakonensis: IPTG (transcription induced by 1 mM) [Seo 2007]; addition of 4-alpha-glucanotransferase increases the yield of trehalose production from maltooligosaccharide substrates supplying longer maltooligosaccharides that may be better substrates for the sequential reaction catalyzed by MTS and MTH [Seo 2007]
Specific activity in Metallosphaera hakonensis: 5 mM maltooligosaccharides, 100mM sodium phosphate buffer, pH 5, 70°C, 30 min, with substrate soluble starch 24 h [Seo 2008]
Variants in Metallosphaera hakonensis: bifunctional fusion enzyme (MhMTSH) of maltooligosyltrehalose synthase (MhMTS) and malooligosyltrehalose trehalohydrolase (MhMTH) [Seo 2008]
Subunits in Metallosphaera hakonensis: x * 150000, fusion enzyme of maltooligosyltrehalose synthase (MhMTS) and malooligosyltrehalose trehalohydrolase (MhMTH), SDS-PAGE [Seo 2008]
Molecular weight in Metallosphaera hakonensis: 63700 Da (sequence analysis) [Seo 2007]; 150000 Da (SDS-PAGE, in accordance with the calculated value from the amino acid sequence, fusion enzyme including the hexahistidine domain from the vector) [Seo 2008]
pH optimum in Metallosphaera hakonensis: 5 [Seo 2007]; 5-6 [Seo 2008]
pH range in Metallosphaera hakonensis: 4-9 (pH 4: about 70% activity, pH 5-6: about 100% activity, pH 7: about 40% activity, pH 8-9: between 20-30%, pH 4-5: 0.1 M McIlvaine buffer, pH 5-8: 0.1 M sodium phosphate buffer, pH 8-9: 0.1 M sodium bicarbonate buffer, 70°C, 30 min) [Seo 2008]
Temperature optimum in Metallosphaera hakonensis: 70 °C [Seo 2007, Seo 2008]
Temperature range in Metallosphaera hakonensis: 40-90 °C (fusion enzyme with 5 mM maltopentaose, 30 min: 100% activity at 70, about 90% at 60, about 80% at 50 and 80, below 40% at 40 and 90°C) [Seo 2008]
Thermal stability in Metallosphaera hakonensis: 70 °C (retainis 80% of the activity for 48 h, activity is gradually abolished at above 85°C) [Seo 2007]; 40-90 °C (80% activity retained after 48 h pre-incubation at 70°C, activities after pre-incubation at set temperatures for 30 min: 90-100% at 40-70°C, less than 80% at 80°C, quickly abolished beyond 80°C) [Seo 2008]
Cloning in Metallosphaera hakonensis: DNA construct pRBMhMTH expressed in Escherichia coli BL21(DE3)pLysS [Seo 2007]; Escherichia coli BL21(DE3)pLysS, LB medium, vector pRSET-B [Seo 2008]
Purification in Metallosphaera hakonensis: by Ni2+-NTA-agarose affinity chromatography [Seo 2007]
Natural substrates and products in Arthrobacter sp.: the enzyme is involved in the biosynthesis of trehalose from maltooligosaccharides [Maruta 1995]
Substrates and products in Arthrobacter sp.: maltopentaosyltrehalose + H2O -> maltopentaose + alpha,alpha'-trehalose [Nakada 1995]; maltosyltrehalose + H2O -> maltose + alpha,alpha'-trehalose [Nakada 1995]; maltotetraosyltrehalose + H2O -> maltotetraose + alpha,alpha'-trehalose [Nakada 1995]; maltotriosyltrehalose + H2O -> maltotriose + alpha,alpha'-trehalose [Nakada 1995, Maruta 1995]
Inhibitors (-) in Arthrobacter sp.: Cu2+ [Nakada 1995]; Fe2+ [Nakada 1995]; Hg2+ [Nakada 1995]; Zn2+ [Nakada 1995]
KM in Arthrobacter sp.: 4.2 mM for maltopentaosyl trehalose [Nakada 1995]; 4.6 mM for maltotriosyl trehalose [Nakada 1995]; 5.5 mM for maltosyl trehalose [Nakada 1995]; 7 mM for maltotetraosyl trehalose [Nakada 1995]
Specific activity in Arthrobacter sp.: 497 µmol/min/mg [Nakada 1995]
Localisation in Arthrobacter sp.: extracellular [Maruta 1995]
pH optimum in Arthrobacter sp.: 6.5 [Nakada 1995]
pH range in Arthrobacter sp.: 5-8 (pH 5: about 50% of maximal activity, pH 8: about 40% of maximal activity) [Nakada 1995]
Temperature optimum in Arthrobacter sp.: 45 °C [Nakada 1995]
Temperature range in Arthrobacter sp.: 30-55 °C (30°C: about 75% of maximal activity, 55°C: about 40% of maximal activity) [Nakada 1995]
pH stability in Arthrobacter sp.: 5-10 (4°C, 24 h, stable) [Nakada 1995]
Thermal stability in Arthrobacter sp.: 45 °C (60 min, stable up to) [Nakada 1995]
Purification in Arthrobacter sp.: partial [Maruta 1995]
Application in Arthrobacter sp.: synthesis (production of trehalose from starch. Trehalose is utilized as a stabilizer for dried or frozen food, in cosmetics and in medicines as a drug additive) [Takahashi 1996]
Substrates and products in Sulfurisphaera tokodaii: the recombinant mutant enzyme is active against starch in combination with enzyme MTSase, EC 5.4.99.15, that produces trehalose from starch [Zhou 2017]
Metals and ions in Sulfurisphaera tokodaii: Mn2+ (activates slightly) [Zhou 2017]; no or poor effects by Na+, K+, Ca2+, Mg2+, Cu2+, Zn2+, and Ni2+ [Zhou 2017]
Activators (+) in Sulfurisphaera tokodaii: poor effect by EDTA [Zhou 2017]
Inhibitors (-) in Sulfurisphaera tokodaii: Fe3+ [Zhou 2017]
Function in Sulfurisphaera tokodaii: prediction analysis of putative structural domains of ST0926/ ST0927 and modeling using crystal structure, PDB ID 1EH9, of Sulfurisphaera tokodaii KM1 MTHase as template [Zhou 2017]
Variants in Sulfurisphaera tokodaii: generation of a specific deletion mutation, designed on the basis of sequence alignments of the adjacent ORFs and the published Sulfolobus sp. MTHases, allowing soluble expression in Escherichia coli as active acidic and thermophilic enzyme [Zhou 2017]
Subunits in Sulfurisphaera tokodaii: x * 65000, about, putative mature StMTHase protein lacking the N-terminal Trx-tag and His6-tag, sequence calculation [Zhou 2017]
pH optimum in Sulfurisphaera tokodaii: 5 (recombinant enzyme mutant) [Zhou 2017]
pH range in Sulfurisphaera tokodaii: 3.5-6 (50% of maximal activity within this range, recombinant enzyme mutant) [Zhou 2017]
Temperature optimum in Sulfurisphaera tokodaii: 70 °C (recombinant enzyme mutant) [Zhou 2017]
Temperature range in Sulfurisphaera tokodaii: 60-80 °C (over 90% of maximal activity within this range, recombinant enzyme mutant) [Zhou 2017]
Cloning in Sulfurisphaera tokodaii: gene ST0926, DNA and amino acid sequence determination and analysis, sequence comparisons, a specific deletion mutant is expressed as His6-tagged protein in Escherichia coli as soluble, active acidic and thermophilic enzyme. ORFs ST0926/ST0927 in the Archaeon Sulfurisphaera tokodaii strain 7 cannot be expressed in vivo, indicating they might exist as nonfunctional pseudogenes [Zhou 2017]; gene ST0927, DNA and amino acid sequence determination and analysis, sequence comparisons, a specific deletion mutant is expressed as His6-tagged protein in Escherichia coli as soluble, active acidic and thermophilic enzyme. ORFs ST0926/ST0927 in the Archaeon Sulfurisphaera tokodaii strain 7 cannot be expressed in vivo, indicating they might exist as nonfunctional pseudogenes [Zhou 2017]
Purification in Sulfurisphaera tokodaii: recombinant His6-tagged enzyme mutant from Escherichia coli by nickel affinity chromatography, followed by anion exchange chromatography, and multiple dialysis steps [Zhou 2017]
Substrates and products in Brevibacterium helvolum: maltotriosyltrehalose + H2O -> trehalose + maltotriose [Kim 2000]; the enzyme releases trehalose from maltooligosyltrehalose [Joo 2014]
Function in Brevibacterium helvolum: metabolism (biosynthesis of trehalose is mediated by maltooligosyltrehalose synthase and maltooligosyltrehalose trehalohydrolase. In this pathway, trehalose 6-phosphate is not generated as an intermediate) [Joo 2014]
Variants in Brevibacterium helvolum: introduction of the trehalose biosynthesis pathway without producing trehalose 6-phosphate as an intermediate in plants: construction of a gene that encodes a bifunctional in-frame fusion (BvMTSH) of maltooligosyltrehalose synthase (BvMTS) and maltooligosyltrehalose trehalohydrolase (BvMTH) from the nonpathogenic bacterium Brevibacterium helvolum to avoid growth inhibition by trehalose 6-phosphate in transgenic Oryzsa sativa subsp. japonica cv. Nakdong plants. Transgenic rice plants that overexpress BvMTSH under the control of the constitutive rice cytochrome c promoter (101MTSH) or the abscisic acid-inducible Ai promoter (105MTSH) show enhanced drought tolerance without growth inhibition, as well as an abscisic acid-hyposensitive phenotype in the roots, overview [Joo 2014]
Cloning in Brevibacterium helvolum: expression in Escherichia coli [Kim 2000]; gene treZ, expression in fusion with maltooligosyltrehalose synthase in Oryzsa sativa subsp. japonica cv. Nakdong using Agrobacterium tumefaciens LBA4404 transfection method [Joo 2014]
Substrates and products in Nostoc flagelliforme: maltooligosyltrehalose + H2O -> maltooligosaccharide + alpha,alpha'-trehalose [Shuangxiu 2011]
Expression in Nostoc flagelliforme: up-regulated (the expressions of maltooligosyltrehalose trehalohydrolase in the filaments of Nostoc flagelliforme are upregulated significantly under dehydration stress (exposition to air for 24 h), NaCl stress (exposition to 24-175 mM NaCl for 4 h), and high temperature-drought stress (exposition to air at various 4°C, 10°C, 25°C, 37°C, and 42°C, respectively, for 4 h)) [Shuangxiu 2011]
Subunits in Nostoc flagelliforme: x * 70000, deduced from amino acid sequence [Shuangxiu 2011]; x * 75000, including the hexahistidine domain from the pET22bZ vector, SDS-PAGE [Shuangxiu 2011]
Molecular weight in Nostoc flagelliforme: 70000 Da (x * 70000, deduced from amino acid sequence) [Shuangxiu 2011]; 75000 Da (x * 75000, including the hexahistidine domain from the pET22bZ vector, SDS-PAGE) [Shuangxiu 2011]
Cloning in Nostoc flagelliforme: expressed in Escherichia coli BL21 (DE3) pLysS cells [Shuangxiu 2011]
Purification in Nostoc flagelliforme: Ni2+-NTA-agarose column chromatography, gel filtration [Shuangxiu 2011]
Substrates and products in Saccharolobus solfataricus KM1: maltosylpentaosyltrehalose + H2O -> trehalose + maltopentaose (93.4% of the activity compared to maltosyltetraosyltrehalose, hydrolyzes glycosyltrehaloses from the side of the reducing end only by cleavage of the alpha-1,4 glucosidic bond adjacent to the alpha-1,1 glucosidic bond to liberate trehalose) [Kato 1996, Kato 1999]; maltosyltetraosyltrehalose + H2O -> trehalose + maltotetraose (hydrolyzes glycosyltrehaloses from the side of the reducing end only by cleavage of the alpha-1,4 glucosidic bond adjacent to the alpha-1,1 glucosidic bond to liberate trehalose) [Kato 1996, Kato 1999]; maltosyltrehalose + H2O -> trehalose + maltose (14.4% of the activity compared to maltosyltetraosyltrehalose, hydrolyzes glycosyltrehaloses from the side of the reducing end only by cleavage of the alpha-1,4 glucosidic bond adjacent to the alpha-1,1 glucosidic bond to liberate trehalose) [Kato 1996, Kato 1999]; maltosyltriosyltrehalose + H2O -> trehalose + maltotriose (91.6% of the activity compared to maltosyltetraosyltrehalose, hydrolyzes glycosyltrehaloses from the side of the reducing end only by cleavage of the alpha-1,4 glucosidic bond adjacent to the alpha-1,1 glucosidic bond to liberate trehalose) [Kato 1996, Kato 1999]; maltooligosyltrehalose + H2O -> trehalose + ? [Fu 2013]; the crystal structure reveals a scheme for substrate recognition that involves two unique interactions: stacking of Tyr325 with the terminal glucose ring of the trehalose moiety and perpendicularly placement of Trp215 to the pyranose rings at the subsites -1 and +1 glucose [Okazaki 2012]
Crystal structure in Deinococcus radiodurans: hanging-drop vapour-diffusion method. 1.1A resolution crystal structure of MTHase, structures of MTHase in complex with maltose and trehalose are obtained at 1.2 A and 1.5 A resolution [Timmins 2005]
Cloning in Deinococcus radiodurans: expression in Escherichia coli [Timmins 2005]
Purification in Deinococcus radiodurans: recombinant [Timmins 2005]
Substrates and products in Corynebacterium glutamicum: maltoheptaosyltrehalose + H2O -> maltoheptaose + alpha,alpha'-trehalose [Carpinelli 2006]
Cloning in Corynebacterium glutamicum: overexpression of the treZ gene and the treY/treZ synthetic operon [Carpinelli 2006]
Application in Corynebacterium glutamicum: food industry (trehalose has many potential applications in biotechnology and the food industry due to its protective effect against environmental stress. Raising trehalose productivity can be achieved through homologous overexpression of maltooligosyltrehalose synthase and maltooligosyltrehalose trehalohydrolase. Overexpression of the treY gene and the treY/treZ synthetic operon significantly increases maltooligosyltrehalose synthase activity, the rate-limiting step, and improves the specific productivity and the final titer of trehalose. Furthermore, a strong decrease is noted in glycogen accumulation. Expression of galU/treY and galU/treYZ synthetic operons show a partial recovery in the intracellular glycogen levels and a significant improvement in both intra- and extracellular trehalose content) [Carpinelli 2006]
Substrates and products in Nostoc punctiforme: 4'-O-(1,4-alpha-D-glucosyl)n-alpha,alpha'-trehalose + H2O -> (1,4-alpha-D-glucosyl)n + alpha,alpha'-trehalose [Yoshida 2009]
pH optimum in Nostoc punctiforme: 7 [Yoshida 2009]
Stability in Nostoc punctiforme: active in the presence of Tris [Yoshida 2009]
Substrates and products in Arthrobacter sp. O36: maltopentaosyltrehalose + H2O -> maltopentaose + alpha,alpha'-trehalose [Nakada 1995]; maltosyltrehalose + H2O -> maltose + alpha,alpha'-trehalose [Nakada 1995]; maltotetraosyltrehalose + H2O -> maltotetraose + alpha,alpha'-trehalose [Nakada 1995]; maltotriosyltrehalose + H2O -> maltotriose + alpha,alpha'-trehalose [Nakada 1995]
Substrates and products in Metallosphaera hakonensis JCM 8857: 4'-O-(1,4-alpha-D-glucosyl)n-alpha,alpha'-trehalose + H2O -> (1,4-alpha-D-glucosyl)n + alpha,alpha'-trehalose (yield of trehalose production is relatively low but may be increased in the presence of alpha-amylase) [Seo 2007]; maltotriosyltrehalose + H2O -> maltotriose + alpha,alpha'-trehalose [Seo 2007]; 4'-O-(1,4-alpha-D-glucosyl)n-alpha,alpha'-trehalose + H2O -> (1,4-alpha-D-glucosyl)n + alpha,alpha'-trehalose (hydrolysis to disaccharides after 24 h) [Seo 2008]; maltotriosyltrehalose + H2O -> maltotriose + alpha,alpha'-trehalose (sequential hydrolysis by the bifunctional fusion enzyme of maltooligosyltrehalose synthase (MhMTS) and malooligosyltrehalose trehalohydrolase (MhMTH), synthase converts alpha-1,4-glycosidic linkage into alpha-1,1 linkage to produce maltotriosyltrehalose, which is the substrate for the MTH to produce trehalose) [Seo 2008]
Natural substrates and products in Anabaena sp.: 4'-O-(1,4-alpha-D-glucosyl)n-alpha,alpha'-trehalose + H2O <=> (1,4-alpha-D-glucosyl)n + alpha,alpha'-trehalose (enzyme is up-regulated under NaCl stress, starting at about 36 hours of exposure, acts together with maltooligosyltrehalose synthase) [Asthana 2008]
Specific activity in Anabaena sp.: trehalose formation (combined action of MTHase and maltooligosyltrehalose synthase) upon NaCl exposure for 36 h: 0.069 mg/h/ml, 48 h: 0.117 mg/h/ml, 54 h: 0.094 mg/h/ml [Asthana 2008]
Cloning in Saccharolobus shibatae: the artifical gene is cloned into yeast expression vector pPICZalphaA, and then overexpressed in Pichia pastoris. The yeast strains possess a highly efficient and stably expression for enzyme production. The enzyme activity level from the secretion of recombinant protein reaches 800 U/mg protein [Gou 2010]
Natural substrates and products in Saccharolobus solfataricus P2: MTHase catalyzes the release of trehalose by cleaving the alpha-1,4-glucosidic linkage next to the alpha-1,1-linked terminal disaccharide of maltooligosyltrehalose, D255, E286, and D380 are essential catalytic residues, while residues A259, Y328, F355, and R356 are related to enzyme selectivity, mutational analysis, overview [Fang 2008a]
Substrates and products in Saccharolobus solfataricus P2: hydrolysis of G3T-G5T and G5-G7. Production of trehalose from starch together with isoamylase and maltooligosyltrehalose synthase, overview [Fang 2008a]
Substrates and products in Metallosphaera hakonensis JMC8857: 4'-O-(1,4-alpha-D-glucosyl)n-alpha,alpha'-trehalose + H2O -> (1,4-alpha-D-glucosyl)n + alpha,alpha'-trehalose (hydrolysis to disaccharides after 24 h) [Seo 2008]; maltotriosyltrehalose + H2O -> maltotriose + alpha,alpha'-trehalose (sequential hydrolysis by the bifunctional fusion enzyme of maltooligosyltrehalose synthase (MhMTS) and malooligosyltrehalose trehalohydrolase (MhMTH), synthase converts alpha-1,4-glycosidic linkage into alpha-1,1 linkage to produce maltotriosyltrehalose, which is the substrate for the MTH to produce trehalose) [Seo 2008]
Natural substrates and products in Sulfolobus acidocaldarius MT4: maltooligosyl trehalose trehalohydrolase (MTHase) catalyzes the release of trehalose by splitting the alpha-1,4-glucosidic linkage adjacent to the alpha-1,1-glucosidic linkage of maltooligosyl trehalose [Su 2019]
Substrates and products in Sulfolobus acidocaldarius MT4: maltooligosyl trehalose trehalohydrolase (MTHase) catalyzes the release of trehalose by splitting the alpha-1,4-glucosidic linkage adjacent to the alpha-1,1-glucosidic linkage of maltooligosyl trehalose. The recombinant MTHase can catalyze the production of trehalose from starch at high yield when coupled with the maltooligosyl trehalose synthase from the same strain [Su 2019]
Natural substrates and products in Nostoc sp. PCC 7120 = FACHB-418: increase in trehalose level during NaCl stress is the result of overexpression of the trehalose-forming enzymes malooligosyltrehalose synthase (EC 5.4.99.15) and maltooligosyltrehalose trehalohydrolase [Asthana 2005]
Substrates and products in Nostoc punctiforme IAM M-15: 4'-O-(1,4-alpha-D-glucosyl)n-alpha,alpha'-trehalose + H2O -> (1,4-alpha-D-glucosyl)n + alpha,alpha'-trehalose [Yoshida 2009]
Substrates and products in Sulfurisphaera tokodaii 7 / Sulfurisphaera tokodaii DSM 16993 / Sulfurisphaera tokodaii JCM 10545 / Sulfurisphaera tokodaii NBRC 100140: the recombinant mutant enzyme is active against starch in combination with enzyme MTSase, EC 5.4.99.15, that produces trehalose from starch [Zhou 2017]

Enzyme: EC 3.2.1.141: 4-alpha-D-{(1->4)-alpha-D-glucano}trehalose trehalohydrolase.
Protein in Sulfolobus acidocaldarius: ATCC 33909 [Nakada 1996]; studied in [Mukai 1997a, Mukai 1997b]; treZ (Q53641) [Su 2019]
Names used in Sulfolobus acidocaldarius: MTHase [Mukai 1997b, Su 2019]; Maltooligosyl trehalose trehalohydrolase [Su 2019]
Protein in Metallosphaera hakonensis: JCM 8857 [Seo 2007]; grown on JCM165 medium at 70°C [Seo 2008]
Names used in Metallosphaera hakonensis: Maltooligosyl trehalose trehalohydrolase [Seo 2007]; MTH [Seo 2007, Seo 2008]; maltooligosyltrehalose trehalohydrolase [Seo 2008]; MhMTH [Seo 2008]
Protein in Arthrobacter sp.: studied in [Nakada 1995, Maruta 1995, Takahashi 1996]
Protein in Sulfurisphaera tokodaii: ST0927 (Q973H4), ST0926 (Q973H5) (ST0927 (Q973H4): i.e. Sulfolobus tokodaii; ST0926 (Q973H5): i.e. Sulfolobus tokodaii) [Zhou 2017]
Names used in Sulfurisphaera tokodaii: maltooligosyltrehalose trehalohydrolase [Zhou 2017]; ST0926 [Zhou 2017]; ST0927 [Zhou 2017]; StMTHase [Zhou 2017]
Protein in Brevibacterium helvolum: treZ (O52520) [Kim 2000]; gene treZ [Joo 2014]
Names used in Brevibacterium helvolum: BvMTH [Kim 2000]; maltooligosyltrehalose trehalohydrolase [Kim 2000, Joo 2014]; MTH [Joo 2014]
Protein in Nostoc flagelliforme: treZ (E1ANS4) [Shuangxiu 2011]
Names used in Nostoc flagelliforme: maltooligosyltrehalose trehalohydrolase [Shuangxiu 2011]; MTH [Shuangxiu 2011]
Protein in Saccharolobus solfataricus KM1: treZ (Q55088) (KM1) [Feese 2000]; treZ (Q55088) [Kato 1996, Kato 1999, Kobayashi 1996, Okazaki 2012]; studied in [Fu 2013]
Protein in Deinococcus radiodurans: treZ (Q9RX51) [Timmins 2005]
Names used in Deinococcus radiodurans: maltooligosyltrehalose trehalohydrolase [Timmins 2005]; MTHase [Timmins 2005]
Protein in Corynebacterium glutamicum: studied in [Carpinelli 2006]
Names used in Corynebacterium glutamicum: Maltooligosyl trehalose trehalohydrolase [Carpinelli 2006]; TreZ [Carpinelli 2006]
Protein in Nostoc punctiforme: studied in [Yoshida 2009]
Names used in Nostoc punctiforme: maltooligosyltrehalose trehalohydrolase [Yoshida 2009]; MTH [Yoshida 2009]
Protein in Arthrobacter sp. O36: studied in [Nakada 1995]
Protein in Metallosphaera hakonensis JCM 8857: JCM 8857 [Seo 2007]
Protein in Anabaena sp.: 7120, facing NaCl stress, grown in BG-11 medium free from combined nitrogen sources, continuous tungsten plus fluorescent illumination for trehalose hyperproduction [Asthana 2008]
Names used in Anabaena sp.: maltooligosyltrehalose trehalohydrolase [Asthana 2008]; MTHase [Asthana 2008]
Protein in Saccharolobus shibatae: studied in [Gou 2010]
Names used in Saccharolobus shibatae: maltooligosyl trehalose tetrahydrolase [Gou 2010]; MTHase [Gou 2010]
Protein in Saccharolobus solfataricus P2: treZ (P95867) (strain KM1 and ATCC 35092) [Fang 2008a]
Protein in Metallosphaera hakonensis JMC8857: grown on JCM165 medium at 70°C [Seo 2008]
Protein in Sulfolobus acidocaldarius MT4: treZ (Q53641) [Su 2019]
Protein in Nostoc sp. PCC 7120 = FACHB-418: studied in [Asthana 2005]
Protein in Nostoc punctiforme IAM M-15: studied in [Yoshida 2009]
Protein in Sulfurisphaera tokodaii 7 / Sulfurisphaera tokodaii DSM 16993 / Sulfurisphaera tokodaii JCM 10545 / Sulfurisphaera tokodaii NBRC 100140: ST0927 (Q973H4), ST0926 (Q973H5) (ST0927 (Q973H4): i.e. Sulfolobus tokodaii; ST0926 (Q973H5): i.e. Sulfolobus tokodaii) [Zhou 2017]

References:
[Nakada 1996] Nakada, T.; Ikegami, S.; Chaen, H.; Kubota, M.; Fukuda, S.; Sugimoto, T.; Kurimoto, M.; Tsujisaka, Y. Purification and characterization of thermostable maltooligosyl trehalose trehalohydrolase from the thermoacidophilic archaebacterium Sulfolobus acidocaldarius (1996), Biosci. Biotechnol. Biochem., 60, 267-270.
[Nakada 1995] Nakada, T.; Maruta, K.; Mitsuzumi, H.; Kubota, M.; Chaen, H.; Sugimoto, T.; Kurimoto, M.; Tsujisaka, Y. Purification and characterization of a novel enzyme, maltooligosyl trehalose trehalohydrolase, from Arthrobacter sp. Q36 (1995), Biosci. Biotechnol. Biochem., 59, 2215-2218.
[Maruta 1995] Maruta, K.; Nakada, T.; Kubota, M.; Chaen, H.; Sugimoto, T.; Kurimoto, M.; Tsujisaka, Y. Formation of trehalose from maltooligosaccharides by a novel enzymatic system (1995), Biosci. Biotechnol. Biochem., 59, 1829-1834.
[Takahashi 1996] Takahashi, N.; Kawaguchi, K. Novel enzymes, maltooligosyl trehalose synthase and maltooligosyl trehalose trehalohydrolase and their application to the production of trehalose from starch (1996), Trends Glycosci. Glycotechnol., 8, 369-370.
[Mukai 1997a] Mukai, K.; Tabuchi, A.; Nakada, T.; Shibuya, T.; Chaen, H.; Fukuda, S.; Kurimoto, M.; Tsujisaka, Y. Production of trehalose from starch by thermostable enzymes from Sulfolobus acidocaldarius (1997), Starch, 44, 26-30.
[Kim 2000] Kim, Y.H.; Kwon, T.K.; Park, S.; Seo, H.S.; Cheong, J.J.; Kim, C.H.; Kim, J.K.; Lee, J.S.; Choi, Y.D. Trehalose synthesis by sequential reactions of recombinant maltooligosyltrehalose synthase and maltooligosyltrehalose trehalohydrolase from Brevibacterium helvolum (2000), Appl. Environ. Microbiol., 66, 4620-4624.
[Feese 2000] Feese, M.D.; Kato, Y.; Tamada, T.; Kato, M.; Komeda, T.; Miura, Y.; Hirose, M.; Hondo, K.; Kobayashi, K.; Kuroki, R. Crystal structure of glycosyltrehalose trehalohydrolase from the hyperthermophilic archaeum Sulfolobus solfataricus (2000), J. Mol. Biol., 301, 451-464.
[Timmins 2005] Timmins, J.; Leiros, H.K.; Leonard, G.; Leiros, I.; McSweeney, S. Crystal structure of maltooligosyltrehalose trehalohydrolase from Deinococcus radiodurans in complex with disaccharides (2005), J. Mol. Biol., 347, 949-963.
[Asthana 2005] Asthana, R.K.; Srivastava, S.; Singh, A.P.; Kayastha, A.M.; Singh, S.P. Identification of maltooligosyltrehalose synthase and maltooligosyltrehalose trehalohydrolase enzymes catalysing trehalose biosynthesis in Anabaena 7120 exposed to NaCl stress (2005), J. Plant Physiol., 162, 1030-1037.
[Carpinelli 2006] Carpinelli, J.; Kraemer, R.; Agosin, E. Metabolic engineering of Corynebacterium glutamicum for trehalose overproduction: role of the TreYZ trehalose biosynthetic pathway (2006), Appl. Environ. Microbiol., 72, 1949-1955.
[Seo 2007] Seo, J.S.; An, J.H.; Baik, M.Y.; Park, C.S.; Cheong, J.J.; Moon, T.W.; Park, K.H.; Choi, Y.D.; Kim, C.H. Molecular cloning and characterization of trehalose biosynthesis genes from hyperthermophilic archaebacterium Metallosphaera hakonesis (2007), J. Microbiol. Biotechnol., 17, 123-129.
[Asthana 2008] Asthana, R.K.; Nigam, S.; Maurya, A.; Kayastha, A.M.; Singh, S.P. Trehalose-producing enzymes MTSase and MTHase in Anabaena 7120 under NaCl stress (2008), Curr. Microbiol., 56, 429-435.
[Fang 2008a] Fang, T.Y.; Tseng, W.C.; Shih, T.Y.; Wang, M.Y. Identification of the essential catalytic residues and selectivity-related residues of maltooligosyltrehalose trehalohydrolase from the thermophilic archaeon Sulfolobus solfataricus ATCC 35092 (2008), J. Agric. Food Chem., 56, 562-533.
[Seo 2008] Seo, J.S.; An, J.H.; Cheong, J.J.; Choi, Y.D.; Kim, C.H. Bifunctional recombinant fusion enzyme between maltooligosyltrehalose synthase and maltooligosyltrehalose trehalohydrolase of thermophilic microorganism Metallosphaera hakonensis (2008), J. Microbiol. Biotechnol., 18, 1544-1549.
[Yoshida 2009] Yoshida, T.; Sakamoto, T. Water-stress induced trehalose accumulation and control of trehalase in the cyanobacterium Nostoc punctiforme IAM M-15 (2009), J. Gen. Appl. Microbiol., 55, 135-145.
[Shuangxiu 2011] Shuangxiu, W.; He, L.; Shen, R.; Zhang, X.; Wang, Q. Molecular cloning of maltooligosyltrehalose trehalohydrolase gene from Nostoc flagelliforme and trehalose-related response to stresses (2011), J. Microbiol. Biotechnol., 21, 830-837.
[Kato 1996] Kato, M.; Miura, Y.; Kettoku, M.; Komeda, T.; Iwamatsu, A.; Kobayashi, K. Reaction mechanism of a new glycosyltrehalose-hydrolyzing enzyme isolated from the hyperthermophilic archaeum, Sulfolobus solfataricus KM1 (1996), Biosci. Biotechnol. Biochem., 60, 925-928.
[Kato 1999] Kato, M. Trehalose production with a new enzymatic system from Sulfolobus solfataricus KM1 (1999), J. Mol. Catal. B, 6, 223-233.
[Mukai 1997b] Mukai, K.; Tabuchi, A.; Nakada, T.; Shibuya, T.; Chaen, H.; Fukuda, S.; Kurimoto, M.; Tsujisaka, O.; Production of Trehalose from Starch by Thermostable Enzymes from Sulfolobus acidocaldarius (1997), Starch, 49, 26-30.
[Kobayashi 1996] Kobayashi, K.; Kato, M.; Miura, Y.; Kettoku, M.; Komeda, T.; Iwamatsu, A. Gene cloning and expression of new trehalose-producing enzymes from the hyperthermophilic archaeum Sulfolobus solfataricus KM1 (1996), Biosci. Biotechnol. Biochem., 60, 1882-1885.
[Gou 2010] Gou, X.; Wei, W.; Dayu, L.; Xiulan, G.; Jiamin, Z.; Renyong, T. Expression of MTHase gene in Pichia pastoris and its genetic stability (2010), Chin. J. Appl. Environ. Biol., 16, 408-411.
[Fu 2013] Fu, C.W.; Wang, Y.P.; Fang, T.Y.; Lin, T.H. Interaction between trehalose and MTHase from Sulfolobus solfataricus studied by theoretical computation and site-directed mutagenesis (2013), PLoS One, 8, e68565.
[Okazaki 2012] Okazaki, N.; Tamada, T.; Feese, M.D.; Kato, M.; Miura, Y.; Komeda, T.; Kobayashi, K.; Kondo, K.; Blaber, M.; Kuroki, R. Substrate recognition mechanism of a glycosyltrehalose trehalohydrolase from Sulfolobus solfataricus KM1 (2012), Protein Sci., 21, 539-552.
[Joo 2014] Joo, J.; Choi, H.J.; Lee, Y.H.; Lee, S.; Lee, C.H.; Kim, C.H.; Cheong, J.J.; Choi, Y.D.; Song, S.I. Over-expression of BvMTSH, a fusion gene for maltooligosyltrehalose synthase and maltooligosyltrehalose trehalohydrolase, enhances drought tolerance in transgenic rice (2014), BMB Rep., 47, 27-32.
[Su 2019] Su, L.; Wu, S.; Feng, J.; Wu, J. High-efficiency expression of Sulfolobus acidocaldarius maltooligosyl trehalose trehalohydrolase in Escherichia coli through host strain and induction strategy optimization (2019), Bioprocess Biosyst. Eng., 42, 345-354 .
[Zhou 2017] Zhou, Y.; Xie, G.; Chang, L.; Wang, Y.; Gao, R. Identification of an archaeal maltooligosyltrehalose trehalohydrolase encoded by an interrupted gene (2017), Extremophiles, 21, 537-549 .